# uncharacterized protein
KEGG ortholog K09793

[Functional classification]
  KEGG Orthology (KO) > Not Included in Pathway or Brite > Poorly characterized > Function unknown

[Genes in model organisms]
  Bacillus subtilis subsp. subtilis 168: yqgC

[Cross-references]
  COG: COG2839
